Caption: Simplified scheme comparing the mechanism of replication of conditionally replicative ONYX in normal cells and neoplastic cells. (A) In normal cells, wild type adenoviruses replicate by blocking the normal activity of p53, a gene that, by inducing cell apoptosis, defends the host cell from viral infection. In order to exploit such function for targeted cancer therapy, researchers developed ONYX-015. ONYX-015 is a genetically engineered oncolytic adenovirus that preferentially replicates in neoplastic cells. It contains an 827-bp DNA deletion in the E1B region of the viral genome, which is responsible for the production of a mutant E1B-p55 protein. In normal cells, ONYX-015 induces a p53 response, leading to cell arrest and apoptosis, therefore preventing vector replication and contamination of non-cancer cells. (B) Cancer cells present a disrupted p53 pathway. Therefore, they are unable to suppress viral replication.
Paper: Oncolytic virotherapy for malignant glioma: translating laboratory insights into clinical practice. Brenda Auffinger, et al. Front Oncol. 2013;3:32. PMC3580888, F2
Pathway figure: Simplified scheme comparing the mechanism of replication of conditionally replicative ONYX in normal cells and neoplastic cells
